Pathway figure: Prostate smooth muscle contraction and assumed connections to the regulation of prostate growth
Paper: Pharmacology of the lower urinary tract. Martin Hennenberg, et al. Indian J Urol. 2014 Apr-Jun;30(2):181-188. PMC3989821, F2
Automatic matches of the figure's words to Homo sapiens gene names (unchecked): RHO, ELK1, SRF
Automatic matches of the figure's words to Mus musculus gene names (unchecked): Rho, Elk1, Srf

Caption: Mechanisms of prostate smooth muscle contraction and assumed connections to the regulation of prostate growth. In contrast to earlier concepts, α1-adrenoceptors in the prostate are no longer regarded as isolated receptors mediating exclusively contraction. In fact, α1-adrenoceptors in the prostate are part of a signaling network, where different receptors and non-adrenergic mediators cooperatively regulate prostate smooth muscle tone and growth, leading to benign prostate obstruction. Prostate α1-adrenoceptors lead to contraction by activation of the IP3/Ca2+/calmodulin pathway, of DAG/protein kinase C, of the RhoA/Rho kinase pathway, and by a JNK-dependent mechanism. At least the Ca2+- and Rho kinase-dependent mechanisms are shared by TXA2 receptors, which cause prostate smooth muscle contraction in parallel to α1-adrenoceptors. In addition, α1-adrenoceptors share intracellular effectors with hormone receptors and growth factors (e. g. fibroblast growth factor): Stimulation of prostate α1-adrenoceptors leads to activation of ERK1/2, Akt and transcription factors, which are well known to mediate growth and differentiation
